TRPC4: pathway-derived functional interactions
Reactome functional interaction network. Organism: Homo sapiens.

TRPC4 is acted on by [catalysis] PSEN1, PSEN2.
TRPC4 is functionally linked, without direction, to [same complex] TRPC1, TRPC3, TRPC6, TRPC7.